Classical genomic pathway of estrogen receptor-alpha: proposed role of metals
Metals and Breast Cancer. Celia Byrne, et al. J Mammary Gland Biol Neoplasia. ;18(1):63-73. PMC4017651, F2

Classical genomic pathway of estrogen receptor-alpha: proposed role of metals. In the absence of ligand, ERα is associated with a complex containing heat shock proteins and immunophilins that maintains the LBD in a high affinity, ligand binding conformation and prevents the receptor from dimerizing and binding to DNA and cofactors. Following the binding of metals, it is proposed that, similar to estradiol, the receptor is phosphorylated on serines in the A/B region that increases the activity of the AF-1 domain and a conformational change occurs in the LBD that results in the dissociation of the heat shock complex and the formation of the AF-2 domain, the coactivator binding site. The activated receptor then localizes in the nucleus, dimerizes, binds to an ERE, and recruits coactivators and RNA polymerase II to the promoters of target genes

Possible Homo sapiens genes, matched automatically to the figure's text: TRAP1, HSP90AB1, HSP90B1
